MNXR150258: reaction in the MetaNetX namespace

Reaction: nicotinate = 3,6-Dihydronicotinic acid
Not balanced or not checked.

The same reaction in each source database:
- KEGG R08426: Nicotinate <=> 3,6-Dihydronicotinic acid
